RHEA:60036: N(alpha)-acyl-L-glutamine aminoacylase

Enzyme classification: EC 3.5.1.133, N(alpha)-acyl-L-glutamine aminoacylase
Equation: N(2)-(3-hydroxy-3-methylhexanoyl)-L-glutaminate + H2O = 3-hydroxy-3-methylhexanoate + L-glutamine
Left side:
- N(2)-(3-hydroxy-3-methylhexanoyl)-L-glutaminate [N2-(3-hydroxy-3-methylhexanoyl)-L-glutaminate]: CHEBI:143556; formula C12H21N2O5, charge -1; SMILES CCCC(C)(O)CC(=O)N[C@@H](CCC(N)=O)C(=O)[O-]
- H2O [water]: CHEBI:15377; formula H2O, charge 0; SMILES O
Right side:
- 3-hydroxy-3-methylhexanoate: CHEBI:143555; formula C7H13O3, charge -1; SMILES CCCC(C)(O)CC(=O)[O-]
- L-glutamine [L-glutamine zwitterion]: CHEBI:58359; formula C5H10N2O3, charge 0; SMILES NC(=O)CC[C@H]([NH3+])C(=O)[O-]
Reaction SMILES (left to right): CCCC(C)(O)CC(=O)N[C@@H](CCC(N)=O)C(=O)[O-].[H]O[H]>>CCCC(C)(O)CC(=O)[O-].NC(=O)CC[C@H]([NH3+])C(=O)[O-]
Status: approved, chemically balanced.
Cross-references: MetaCyc RXN-19540
Specific form of: an N(2)-acyl-L-glutamine + H2O = a carboxylate + L-glutamine (RHEA:59984)

Enzymes curated in Swiss-Prot (1 proteins, 1 organisms):
- Corynebacterium striatum: agaA, N(alpha)-acyl-glutamine aminoacylase (Q8GGD4; experimental; PMID:12468539, PMID:17193210, PMID:18492161)

Literature: PMID:17193210, PMID:12468539, PMID:18492161
